Reaction: 3-Hydroxy-2-naphthoate <=> 2,3-Dihydroxynaphthalene
KEGG reaction R07696

[Equation]
3-Hydroxy-2-naphthoate <=> 2,3-Dihydroxynaphthalene

[Compounds]
* 3-Hydroxy-2-naphthoate (C16212, C11H8O3)
* 2,3-Dihydroxynaphthalene (C16213, C10H8O2)

[Substrate-product pairs]
* 3-Hydroxy-2-naphthoate / 2,3-Dihydroxynaphthalene (RC00389)

[Pathways]
* Polycyclic aromatic hydrocarbon degradation (map00624)
* Metabolic pathways (map01100)
* Microbial metabolism in diverse environments (map01120)

[Comment]
* unclear reaction
* incomplete reaction
